Insulin receptor
Organism: Homo sapiens
Source: UniProt family, subfamily

Members (12):
- ALK, DDR1, DDR2, IGF1R, INSR, INSRR, LTK, NTRK1, NTRK2, NTRK3, PTK7, ROS1